A mathematical model

Compartments: compartment (size 1)

Species
- X: initial 0.5; fixed
- Y: initial 0.5; fixed
- Z: initial 2; fixed
- S: initial 2.6

Rules and equations
- d(X)/dt = K1 * (S - X - Z) * X + K2 * (S - X - Z) * Y - K3 * X
- d(Y)/dt = K4 * X * (S - X - Z) * (Z + K5) - K6 * Y
- d(Z)/dt = K7 * Y + K9 * X - K8 * Z

Parameters
K1 = 2.1e-06; K2 = 0.0004; K3 = 0.007; K4 = 0.1; K5 = 0.012; K6 = 0.011; K7 = 0.2; K9 = 0.01; K8 = 0.002

This is Pokhilko1998 - Intrinsic Activation Kinetics (Dimensional Model) (BioModels MODEL1808210003).

Publication: doi:10.1006/jtbi.1997.0584
Annotated as: GO:0007596

Mathematical model of intrinsic pathway activation consisting of XIIa, kallikrein and HMWKa.
Publication: Contact Activation of Blood Coagulation: Trigger Properties and Hysteresis Hypothesis: Kinetic Recognition of Foreign Surfaces upon Contact Activation of Blood Coagulation: A Hypothesis | Pokhilko, A.V., Ataullakhanov, F.I. | Journal of Theoretical Biology , 3/ 1998 , Volume 191 , Issue 2 , pages: 213-219 , DOI: 10.1006/jtbi.1997.0584 | National Research Center for Hematology, Novozykovskij pr. 4a, 125167, Moscow, Russia | A mathematical model of contact activation of blood coagulation was developed and analysed. The model variables are concentrations of factor XIIa, kallikrein and activated high-molecular-weight kininogen. Concentrations of active factors were shown to depend on the activating signal value in a hysteretic manner. Within a range of relatively small signals, two (activated and non-activated) stable states coexist (bistability). Signals of the natural environment (surfaces of endothelial and blood cells) seem to be in the range of bistability; therefore, contact activation that persists for a short time can induce a transition of the system to the activated state, and, correspondingly, the formation of a clot. The system cannot return to the initial state, which is characterized by low activation levels, until the activating signals decrease significantly below those present in the circulation.